TUBB: innate immunity interactions
Curated in InnateDB. Organism: Homo sapiens.

- ADRB2 physically associates with TUBB (physical association). coimmunoprecipitation, epithelial cell, embryonic kidney cell line, PMID 23798571
- TUBB physically associates with GSTP1 (physical association; GSTP1 DNA). coimmunoprecipitation, neuroblast, neuroblastoma cell line, PMID 9973324